Novel therapeutic targets and proposed mechanisms of androgen resistance (text in red) in hormone refractory prostate cancer
Improving the outcome of patients with castration-resistant prostate cancer through rational drug development. G Attard, et al. Br J Cancer. 2006 Oct 9;95(7):767-774. PMC2360544, F2

Novel therapeutic targets and proposed mechanisms of androgen resistance (text in red) in hormone refractory prostate cancer. (1) Hypersensitive Pathway: AR amplification, increased AR expression or alterations in corepressor/coactivator function. (2) Versatile receptor: mutations in the ligand-binding domain of the AR permitting nonandrogenic ligand binding. (3) Alternative routes: utilisation of AR machinery by alternative pathways, that is, PI3K/Akt. (4) Bypass pathways: bypassing of the AR and its cellular machinery entirely, that is, upregulation of the antiapoptotic protein Bcl-2. Therapeutic targets include: the adrenal steroid synthesis pathway, AR signalling, growth factor receptors (GFR), PTEN (phosphatase and tensin homolog) and PI3K (phosphatidylinositide 3-OH kinase) signalling, angiogenesis and apoptosis. HSP90 denotes heat shock protein 90; PIP2 phosphatidylinositol-4,5- bisphosphate; PIP3 phosphatidylinositol-3,4,5- triphosphate; Akt protein kinase B; mTOR mammalian target of rapamycin; oncogenes Ras, Raf, Mek, Erk; Bcl-2 antiapoptotic protein; APAF1 apoptotic peptidase activating factor 1; IAP inhibitor of apoptosis family (of which survivin is a member). Solid lines indicate promotion. Broken lines indicate inhibition.

Possible Homo sapiens genes, matched automatically to the figure's text: AR, ADAR, AN, MTOR, TMPRSS2
